MNXR203350: reaction in the MetaNetX namespace

Reaction: vomilenine (MNXM726775) = perakine (MNXM737693)
Mass and charge balanced.
Compounds:
- vomilenine (MNXM726775; chebi:16408), C21H22N2O3, charge 0, SMILES C/C=C1/[C@@H](O)N2[C@H]3C[C@@H]1C1[C@@H](OC(C)=O)[C@@]4(C[C@@H]12)C3=NC1=C4C=CC=C1
- perakine (MNXM737693; chebi:63168), C21H22N2O3, charge 0, SMILES CC(=O)O[C@@H]1C2[C@H]3C[C@H]4C5=NC6=C(C=CC=C6)[C@]51C[C@@H]2N4[C@@H](C)[C@@H]3C=O

The same reaction in each source database:
- Rhea 81403: vomilenine = perakine
